fluxapyroxad
Homo sapiens, Comparative Toxicogenomics Database, MeSH C000591719

Fluxapyroxad results in increased expression of mRNA:
- CALB1, CCND1, CDKN1A, G6PD, GADD45A, GPNMB, HMOX1, IGFBP1, ODC1, TFF3 (PMID 39207506)
- ANXA10, S100P (PMID 32194361)
- CYP2B6, CYP3A4 (PMID 29294346)

Fluxapyroxad results in decreased expression of mRNA:
- ABCB1, C9, FMO2, FMO3, HAVCR1, SCD, SLC51A (PMID 39207506)
- ARG1, CYP7A1, G6PC1 (PMID 32194361)

Fluxapyroxad results in increased expression of protein:
- CYP2B6 (PMID 29294346)
- S100P (PMID 32194361)

Fluxapyroxad results in decreased expression of protein:
- CYP2C19, CYP7A1 (PMID 32194361)

Fluxapyroxad results in increased phosphorylation of protein:
- EIF4B (PMID 39207506)

Interactions in context:
- [fluxapyroxad co-treated with epoxiconazole] results in increased expression of CYP1A1 mRNA (PMID 29294346)
- [fluxapyroxad co-treated with epoxiconazole] results in increased expression of CYP1A1 protein (PMID 29294346)
- [fluxapyroxad co-treated with epoxiconazole] results in increased expression of CYP2B6 mRNA (PMID 29294346)
- [fluxapyroxad co-treated with epoxiconazole] results in increased expression of CYP2B6 protein (PMID 29294346)
- [fluxapyroxad co-treated with epoxiconazole] results in increased expression of CYP3A4 mRNA (PMID 29294346)
- [fluxapyroxad co-treated with epoxiconazole] results in increased expression of CYP3A4 protein (PMID 29294346)

Effects on cell and tissue processes:
- [epoxiconazole co-treated with fluxapyroxad] results in increased cell death, in Hepatocytes, Cell Line (PMID 29294346)
- epoxiconazole promotes the reaction [fluxapyroxad results in increased cell death], in Hep G2 Cells (PMID 29294346)
- fluxapyroxad promotes the reaction [epoxiconazole results in increased cell death], in Hep G2 Cells (PMID 29294346)
- fluxapyroxad results in increased cell death, in Hep G2 Cells (PMID 29294346)
- fluxapyroxad affects triglyceride metabolic process, in Liver, Cell Line, Tumor (PMID 32810590)
- [fluxapyroxad affects triglyceride metabolic process] which results in increased abundance of Triglycerides, in Liver, Cell Line, Tumor (PMID 32810590)
